14alpha-hydroxy-cholesta-4,7-diene-3,6-dione (cpd33220) in ModelSEED biochemistry

formula C27H40O3, charge 0, mass 412.611; SMILES CC(C)CCC[C@@H](C)[C@H]1CC[C@@]2(O)C3=CC(=O)C4=CC(=O)CC[C@]4(C)[C@H]3CC[C@]12C; InChIKey JQECLOFLPBXSHY-HYKFAYIJSA-N

Synonyms: delta4-diketol

MetaCyc CPD-15501

Formed in:
- Provitamin D3 => 14alpha-hydroxy-cholesta-4,7-diene-3,6-dione (rxn44233)
Consumed in:
- NADPH + H+ + 14alpha-hydroxy-cholesta-4,7-diene-3,6-dione <=> NADP + Diketol (rxn46190)